lipase modulator protein (lipH, PA2863); also called lif

Organism: Pseudomonas aeruginosa PAO1
Location: Cytoplasmic Membrane
General function: secretion, cellular catabolic process, protein folding
Specific function: unfolded protein binding

Gene Ontology:
Component: membrane
Function: unfolded protein binding
Process: secretion; cellular catabolic process; protein folding